Class: protein

Ligands:
1. NI-57 (binding; pKd 6.4; human)
2. OF-1 (binding; pKd 5.6; human)

Target: bromodomain and PHD finger containing 3
Family: Non-enzymatic BRD containing proteins
Genes: human BRPF3; mouse Brpf3; rat Brpf3